Pathway: N(7)-methylguanine-tRNA biosynthesis
Organism: Campylobacter jejuni subsp. jejuni serotype O:23/36 (strain 81-176)

Class: tRNA modification

Member: tRNA (guanine-N(7)-)-methyltransferase, gene trmB (CJJ81176_1294), UniProt A1W0R3, EC 2.1.1.33
  guanosine(46) in tRNA + S-adenosyl-L-methionine = N(7)-methylguanosine(46) in tRNA + S-adenosyl-L-homocysteine [RHEA:42708]
  Evidence for the pathway: by sequence model
